# PESARESI_STN7-1MUTANT/COL-0_DN

Organism: Arabidopsis thaliana
Source: PlantGSEA

Down-regulated in the stn7-1 mutant compared to Col-0. (Table S3 PubmedID:19706797)

Genes (187):
NUDT7, AT1G23140, AT1G03495, LTP3, WRKY46, GSTF12, PNP-A, BCS1, AT3G57450, PS2, AT5G22460, AT5G42050, AT4G23880, AT3G60420, EXLB1, AT1G57630, BAM5, AT5G52750, AT5G66490, RD20, PROPEP5, AT2G43530, AT1G10340, AT1G21550, AT5G35735,
TBL38, GolS2, UF3GT, BAP1, AT1G75300, HSP90.1, LHT1, ACA1, MSRB5, AT1G72240, AT2G20560, MIPS2, XBAT34, AT4G27280, AT3G15650, AT2G42760, AT2G15960, PUB19, GILP, AT2G47880, AT5G11970, CML38, PAD4, LSU2, NF-YA10,
TRX5, UCP5, AT1G78020, RBOHD, DFR, CPK28, AT1G19960, EDA39, AT4G00670, CAX3, WAK1, MYB77, AT1G56150, AT1G64360, AT5G18310, AT5G48570, AT2G39420, AT1G04770, AT1G22160, AT4G33040, AT1G25275, HSP70, AT4G01390, APL3, GPAT2,
JAL23, AT1G19020, HIR2, AT3G19970, AT1G73040, SEX4, WRKY53, AT2G39650, AT1G67920, AT4G36500, HR4, CAF1b, AT5G16200, HSF4, AT4G38560, AT2G07718, AT4G38550, DUR3, AT1G35210, AT1G43910, ERF11, AT5G10695, AT4G22870, PWD, AT4G33550,
AT1G01725, AT4G19430, AT1G76960, AT4G24380, RABH1c, APK2A, NAC036, AT5G04750, AT3G25400, PAP17, AT1G68600, AT5G11930, AT1G24140, AT3G09830, AT5G52760, AT3G48640, AT3G57540, STN7, AT1G66080, CBP60G, PBP1, AT4G14020, AT5G18130, MBF1C, AT4G12280,
AT1G59860, AT1G80130, PGDH, AT5G65300, AT3G13910, GAMMA-VPE, AT2G28400, ERF104, COR413IM1, AT5G55450, AT5G37540, FMO GS-OX2, AT4G27657, AT4G37290, DIP2, AHP4, SIB1, APR3, CRK6, SCL13, HIS1-3, NAC090, AT4G09890, AT2G25625, MYB90,
AT5MAT, AT5G51190, SYP122, PAP1, AT2G38790, S6K2, AT3G09870, AT1G52000, SAG21, SWEET13, AT3G53980, AT1G13470, AT4G15620, AT2G32140, AT1G67865, BON1, AT5G39670, AT4G14090, AT1G70270, AT1G34040, AT5G49280, AT5G64870, SDR3, AT1G57590, AT5G26770,
AT1G58420, MYC2, AT4G05590, AT2G41410, AT3G13672, CYP96A4, CNI1, AT5G58570, AT1G07500, AT1G67360, OZF1, MT2A

Collection: Literature
